# GDP-mannose mannosyl hydrolase (nudD, b2051, UniProt P32056); also called GDPMH, Colanic acid biosynthesis protein wcaH

Organism: Escherichia coli K-12 MG1655
EC: 3.6.1.-
Location: Cytoplasmic
General function: Involved in hydrolase activity, acting on acid anhydrides, in phosphorus-containing anhydrides
Specific function: Could participate in the regulation of cell wall biosynthesis by influencing the concentration of GDP-mannose or GDP-glucose in the cell. May be involved in the degradation of GDP-mannose and GDP-glucose, diverting the GDP to the synthesis of GDP-fucose as required. Might also be involved in the biosynthesis of the slime polysaccharide colanic acid

## Metabolites
D-Mannose; Guanosine diphosphate; Guanosine diphosphate mannose; Hydrogen ion; Water

## Gene Ontology
Function: catalytic activity; hydrolase activity; hydrolase activity, acting on acid anhydrides; hydrolase activity, acting on acid anhydrides, in phosphorus-containing anhydrides

## References
PMID 7815923, PMID 9278503, PMID 7592609, PMID 16981689, PMID 15274914, PMID 16738553, PMID 9097040, PMID 10913267, PMID 12196023, PMID 8759852, PMID 15966723